Feruloylagmatine
KEGG compound C18325

Properties
- Formula: C15H22N4O3
- Exact mass: 306.1692
- Mol weight: 306.36

Reactions
- Feruloyl-CoA + Agmatine <=> CoA + Feruloylagmatine (R09255, EC 2.3.1.64)
- 2 Feruloylagmatine <=> Hordatine B (R12994)

Pathways
- Biosynthesis of various plant secondary metabolites (map00999)
- Metabolic pathways (map01100)
- Biosynthesis of secondary metabolites (map01110)

Cross-references
- PubChem: 103061506
